ATP12A: pathway-derived functional interactions
Reactome functional interaction network. Organism: Homo sapiens.

ATP12A is functionally linked, without direction, to [same complex] ATP4B.